MNXR103113: Polyphosphate kinase

Reaction: diphosphate + ATP = H(+) + triphosphate + ADP
Mass and charge balanced.
Compounds:
- diphosphate (MNXM11; chebi:33019), HO7P2, charge -3, SMILES [H]OP(=O)([O-])OP(=O)([O-])[O-]
- ATP (MNXM3; chebi:30616), C10H12N5O13P3, charge -4, SMILES NC1=NC=NC2=C1N=CN2[C@@H]1O[C@H](COP(=O)([O-])OP(=O)([O-])OP(=O)([O-])[O-])[C@@H](O)[C@H]1O
- H(+) (MNXM1; mnx:PROTON), H, charge 1, SMILES [H+]
- triphosphate (MNXM332; chebi:18036), O10P3, charge -5, SMILES O=P([O-])([O-])OP(=O)([O-])OP(=O)([O-])[O-]
- ADP (MNXM40333; chebi:456216), C10H12N5O10P2, charge -3, SMILES NC1=NC=NC2=C1N=CN2[C@@H]1O[C@H](COP(=O)([O-])OP(=O)([O-])[O-])[C@@H](O)[C@H]1O
EC numbers: 2.7.4.1 (ATP-polyphosphate phosphotransferase)

The same reaction in each source database:
- BiGG PPK2 (Polyphosphate kinase): ADP C10H12N5O10P2 + Inorganic triphosphate = ATP C10H12N5O13P3 + Diphosphate
- Rhea 29423: diphosphate + ATP = triphosphate + ADP + H(+)
- ModelSEED rxn00104 (polyphosphate kinase; PPK2r): ATP + PPi = ADP + Triphosphate
